Prkg1 (MGI:MGI:108174)
Organism: Mus musculus
Type: Gene Ontology causal activity model

Annotated activities:
- Prkg1 acts causally upstream of or within forebrain development (results in development of cerebral cortex) [mutant phenotype: PMID 16154207]
- Prkg1 acts causally upstream of or within protein phosphorylation (input Vasp; output PR:000044496) [direct assay: PMID 22922339]
- Prkg1 acts causally upstream of or within nitric oxide-cGMP-mediated signaling (occurs in intestine smooth muscle) [mutant phenotype: PMID 15483626]
- Prkg1 acts causally upstream of or within relaxation of vascular associated smooth muscle (occurs in aorta smooth muscle) [mutant phenotype: PMID 15483626]
- Prkg1 acts causally upstream of or within neuron migration (occurs in cerebral cortex; results in movement of CNS neuron (sensu Vertebrata)) [mutant phenotype: PMID 16154207]
- Prkg1 acts causally upstream of or within nitric oxide-cGMP-mediated signaling (occurs in aorta smooth muscle) [mutant phenotype: PMID 15483626]
- Prkg1 acts causally upstream of or within dendrite development (occurs in cerebral cortex; occurs in pyramidal neuron) [mutant phenotype: PMID 16154207]
- Prkg1 acts causally upstream of or within negative regulation of smooth muscle contraction (occurs in intestine smooth muscle) [mutant phenotype: PMID 15483626]
- Prkg1 has protein binding [physical interaction: PMID 10671526]
- Prkg1 has protein binding; input Irag1; occurs in smooth muscle cell [physical interaction: PMID 15483626]
- Prkg1 has protein kinase activity [direct assay: PMID 15465019]
- Prkg1 has protein serine/threonine kinase activity; input Vasp; output PR:000044496 [direct assay: PMID 22922339]